Transcription factor: PAX8 (paired box 8)
Organism: Homo sapiens
Source: CollecTRI
Content: signed transcription factor to target gene interactions collected from curated and text-mined resources

Activated targets (8):
- BCL2 (BCL2 apoptosis regulator): ExTRI, GEREDB; PMID 11453662, 9413150
- TPO (thyroid peroxidase): DoRothEA-A, ExTRI, GEREDB, SIGNOR; PMID 10698164, 11923479, 1508216, 15356023, 16007137, 17182173, 21833035, 24380675, 27347897, 7635972, 8062273, 8652674 and 2 more
- WT1 (WT1 transcription factor): DoRothEA-A, ExTRI, TRRUST; PMID 15961562, 8414514, 8861958, 9388203
- TG (thyroglobulin): DoRothEA-A, ExTRI, GEREDB, NTNU curated, SIGNOR, TRRUST; PMID 10499522, 10698164, 10807057, 10871399, 11069301, 11145590, 11325833, 11453662, 11463576, 11786384, 1508216, 15718293 and 14 more
- NCAM1 (neural cell adhesion molecule 1): ExTRI, TRRUST; PMID 8071351
- E2F1 (E2F transcription factor 1): ExTRI, NTNU curated, TRRUST; PMID 21602887
- SLC3A1 (solute carrier family 3 member 1): SIGNOR, TRRUST; PMID 15673291
- SLC5A5 (solute carrier family 5 member 5): DoRothEA-A, ExTRI, NTNU curated, SIGNOR, TFactS, TRRUST; PMID 11573135, 14623893, 14630715, 15961562, 17614769, 18202153, 20667985, 22531031

Repressed targets (5):
- DUOX2 (dual oxidase 2): GEREDB; PMID 16613988
- NKX2-1 (NK2 homeobox 1): GEREDB; PMID 16613988
- NUPR1 (nuclear protein 1, transcriptional regulator): ExTRI, NTNU curated; PMID 23868062
- TP53 (tumor protein p53): ExTRI, TRRUST; PMID 8521821
- TSHR (thyroid stimulating hormone receptor): ExTRI, TRRUST; PMID 15929662, 17614769

Targets with no sign in the literature, counted as activated by default (22):
- RB1 (RB transcriptional corepressor 1): ExTRI; PMID 21602887
- TSHB (thyroid stimulating hormone subunit beta): ExTRI; PMID 8813721
- L1CAM (L1 cell adhesion molecule): ExTRI, HTRI; PMID 21097529
- TERT (telomerase reverse transcriptase): DoRothEA-A, ExTRI, HTRI; PMID 18632625
- RET (ret proto-oncogene): ExTRI; PMID 17047028
- TNF (tumor necrosis factor): ExTRI; PMID 10499522
- TNFRSF11A (TNF receptor superfamily member 11a): ExTRI; PMID 21602887
- TXN (thioredoxin): ExTRI; PMID 8813721
- TH (tyrosine hydroxylase): ExTRI; PMID 17182173
- F2R (coagulation factor II thrombin receptor): HTRI; PMID 18632625
- HCRT (hypocretin neuropeptide precursor): ExTRI; PMID 17182173
- HLA-A (major histocompatibility complex, class I, A): GEREDB; PMID 10401666, 9653173
- SLC25A5 (solute carrier family 25 member 5): ExTRI; PMID 21602887
- HHEX (hematopoietically expressed homeobox): ExTRI; PMID 15062550
- PPARG (peroxisome proliferator activated receptor gamma): GEREDB; PMID 10958784
- CDH17 (cadherin 17): ExTRI; PMID 22135066
- INS (insulin): ExTRI; PMID 8869595
- VEGFA (vascular endothelial growth factor A): GEREDB; PMID 19834063
- DUOX1 (dual oxidase 1): ExTRI, NTNU curated; PMID 17182173
- BPIFA4P (BPI fold containing family A member 4, pseudogene): ExTRI; PMID 9388203
- PAX8 (paired box 8): ExTRI; PMID 14623893, 15604103, 20470391, 21602887, 8813721
- FOXE1 (forkhead box E1): GEREDB; PMID 16613988
